Organism: Drosophila melanogaster

Receptors in cell-cell communication lists:
- [this ligand] (Neural-cadherin): listed by FlyPhoneDB, FlyPhoneDB2; other; high rank; annotation
- CadN2 (Putative neural-cadherin 2): listed by FlyPhoneDB2; other; moderate rank; prediction

Ligand: CadN
Protein name: Neural-cadherin